MNXR101781: mycolic-acid-conglomeration-flux

Reaction: Mycolate compounds (all) = Keto mycolate (2 cyclopropanated rings)
Not balanced or not checked.
Compounds:
- Mycolate compounds (all) (MNXM1934; biggM:rmyc)
- Keto mycolate (2 cyclopropanated rings) (MNXM7466; biggM:kmycolate)

The same reaction in each source database:
- BiGG MYCFLUX3: Mycolate compounds (all) = Keto mycolate (2 cyclopropanated rings)
- ModelSEED rxn10642 (mycolic-acid-conglomeration-flux; MYCFLUX3; mycolic acid conglomeration flux): keto mycolate (2 cyclopropanated rings) = mycolate compounds (all)
